Curated chemical-gene interactions, Comparative Toxicogenomics Database
Organism: Homo sapiens

Effects on cell and tissue processes:
- [Ribavirin affects amino acid metabolic process] which results in increased abundance of the compound, in Lung, Cell Line, Tumor (PMID 36529159)
- [Cantharidin affects regulation of cellular metabolic process] which results in decreased abundance of the compound, in Hepatocytes, Cell Line (PMID 32726682)

Compound: 2-Aminoadipic Acid (MeSH D015074)
